- Metallosphaera sedula (strain ATCC 51363 / DSM 5348 / JCM 9185 / NBRC 15509 / TH2): hisF (A4YI34; by sequence model)
- Methanobrevibacter smithii (strain ATCC 35061 / DSM 861 / OCM 144 / PS): hisF (A5UMZ1; by sequence model)
- Methanocaldococcus jannaschii (strain ATCC 43067 / DSM 2661 / JAL-1 / JCM 10045 / NBRC 100440) (Methanococcus jannaschii): hisF (Q57854); hisH (Q57929)
- Methanocella arvoryzae (strain DSM 22066 / NBRC 105507 / MRE50): hisF (Q0W358; by sequence model)
- Methanococcoides burtonii (strain DSM 6242 / NBRC 107633 / OCM 468 / ACE-M): hisF (Q12UY6; by sequence model)
- Methanococcus aeolicus (strain ATCC BAA-1280 / DSM 17508 / OCM 812 / Nankai-3): hisF (A6UUZ9; by sequence model)
- Methanococcus maripaludis (strain C5 / ATCC BAA-1333): hisF (A4G0J7; by sequence model)
- Methanococcus maripaludis (strain C6 / ATCC BAA-1332): hisF (A9A8U1; by sequence model)
- Methanococcus maripaludis (strain C7 / ATCC BAA-1331): hisF (A6VHY8; by sequence model)
- Methanococcus maripaludis (strain DSM 14266 / JCM 13030 / NBRC 101832 / S2 / LL): hisH1 (P61782); hisH2 (P61783); hisF (P62454; by sequence model)
- Methanococcus vannielii (strain ATCC 35089 / DSM 1224 / JCM 13029 / OCM 148 / SB): hisF (A6UR05; by sequence model)
- Methanocorpusculum labreanum (strain ATCC 43576 / DSM 4855 / Z): hisF (A2STB8; by sequence model)
- Methanoculleus marisnigri (strain ATCC 35101 / DSM 1498 / JR1): hisF (A3CT78; by sequence model)
- Methanopyrus kandleri (strain AV19 / DSM 6324 / JCM 9639 / NBRC 100938): hisH (Q8TV83; by sequence model); hisF (Q8TYW8; by sequence model)
- Methanoregula boonei (strain DSM 21154 / JCM 14090 / 6A8): hisF (A7I616; by sequence model)
- Methanosarcina acetivorans (strain ATCC 35395 / DSM 2834 / JCM 12185 / C2A): hisH (Q8TS91; by sequence model); hisF (Q8TT96; by sequence model)
- Methanosarcina barkeri (strain Fusaro / DSM 804): hisH (Q465U3; by sequence model); hisF (Q46CC5; by sequence model)
- Methanosarcina mazei (strain ATCC BAA-159 / DSM 3647 / Goe1 / Go1 / JCM 11833 / OCM 88) (Methanosarcina frisia): hisH (Q8PVD5; by sequence model); hisF (Q8PW92; by sequence model)
- Methanosphaera stadtmanae (strain ATCC 43021 / DSM 3091 / JCM 11832 / MCB-3): hisF (Q2NI84; by sequence model)
- Methanosphaerula palustris (strain ATCC BAA-1556 / DSM 19958 / E1-9c): hisF (B8GEX3; by sequence model)
- Methanospirillum hungatei JF-1 (strain ATCC 27890 / DSM 864 / NBRC 100397 / JF-1): hisF (Q2FPV1; by sequence model)
- Methanothermobacter thermautotrophicus (strain ATCC 29096 / DSM 1053 / JCM 10044 / NBRC 100330 / Delta H) (Methanobacterium thermoautotrophicum): hisF (O27398); hisH (O27568)
- Methylibium petroleiphilum (strain ATCC BAA-1232 / LMG 22953 / PM1): hisF (A2SE09; by sequence model)
- Methylobacillus flagellatus (strain ATCC 51484 / DSM 6875 / VKM B-1610 / KT): hisF (Q1H4R2; by sequence model)
- Methylobacterium nodulans (strain LMG 21967 / CNCM I-2342 / ORS 2060): hisF (B8IPH3; by sequence model)
- Methylobacterium radiotolerans (strain ATCC 27329 / DSM 1819 / JCM 2831 / NBRC 15690 / NCIMB 10815 / 0-1): hisF (B1LUA2; by sequence model)
- Methylobacterium sp. (strain 4-46): hisF (B0UHR5; by sequence model)
- Methylocella silvestris (strain DSM 15510 / CIP 108128 / LMG 27833 / NCIMB 13906 / BL2): hisF (B8EM84; by sequence model)
- Methylococcus capsulatus (strain ATCC 33009 / NCIMB 11132 / Bath): hisH (Q603K1; by sequence model); hisF (Q603K3; by sequence model)
- Methylorubrum extorquens (strain CM4 / NCIMB 13688) (Methylobacterium extorquens): hisF (B7KPM8; by sequence model)
- Methylorubrum extorquens (strain PA1) (Methylobacterium extorquens): hisF (A9W5U0; by sequence model)
- Methylorubrum populi (strain ATCC BAA-705 / NCIMB 13946 / BJ001) (Methylobacterium populi): hisF (B1ZAD6; by sequence model)
- Micrococcus luteus (strain ATCC 4698 / DSM 20030 / JCM 1464 / CCM 169 / CCUG 5858 / IAM 1056 / NBRC 3333 / NCIMB 9278 / NCTC 2665 / VKM Ac-2230) (Micrococcus lysodeikticus): hisF (C5CBK1; by sequence model)
- Microcystis aeruginosa (strain NIES-843 / IAM M-2473): hisH (B0JFQ9; by sequence model); hisF (B0JY78; by sequence model)
- Moorella thermoacetica (strain ATCC 39073 / JCM 9320): hisH (Q2RGW0; by sequence model); hisF (Q2RGW2; by sequence model)
- Mycobacterium avium (strain 104): hisF (A0QHH6; by sequence model)
- Mycobacterium bovis (strain ATCC BAA-935 / AF2122/97): hisH (P59957); hisF (Q7VEW8; by sequence model)
- Mycobacterium bovis (strain BCG / Pasteur 1173P2): hisF (A1KJ21; by sequence model)
- Mycobacterium bovis (strain BCG / Tokyo 172 / ATCC 35737 / TMC 1019): hisF (C1ANM7; by sequence model)
- Mycobacterium leprae (strain Br4923): hisF (B8ZRB4; by sequence model)
- Mycobacterium leprae (strain TN): hisH (Q9X7C0); hisF (Q9X7C2)
- Mycobacterium marinum (strain ATCC BAA-535 / M): hisF (B2HQA8; by sequence model)
- Mycobacterium sp. (strain JLS): hisF (A3Q125; by sequence model)
- Mycobacterium sp. (strain KMS): hisF (A1UHK2; by sequence model)
- Mycobacterium sp. (strain MCS): hisF (Q1B7H0; by sequence model)
- Mycobacterium tuberculosis (strain ATCC 25177 / H37Ra): hisF (A5U2W1; by sequence model)
- Mycobacterium tuberculosis (strain ATCC 25618 / H37Rv): hisH (P9WMM1); hisF (P9WMM3)
- Mycobacterium tuberculosis (strain CDC 1551 / Oshkosh): hisH (P9WMM0); hisF (P9WMM2)
- Mycobacterium ulcerans (strain Agy99): hisF (A0PP20; by sequence model)
- Mycobacteroides abscessus (strain ATCC 19977 / DSM 44196 / CCUG 20993 / CIP 104536 / JCM 13569 / NCTC 13031 / TMC 1543 / L948) (Mycobacterium abscessus): hisF (B1MBX3; by sequence model)
- Mycolicibacterium gilvum (strain PYR-GCK) (Mycobacterium gilvum (strain PYR-GCK)): hisF (A4T9N2; by sequence model)
- Mycolicibacterium paratuberculosis (strain ATCC BAA-968 / K-10) (Mycobacterium paratuberculosis): hisH (P60600; by sequence model); hisF (P60666; by sequence model)
- Mycolicibacterium smegmatis (strain ATCC 700084 / mc(2)155) (Mycobacterium smegmatis): hisF (A0QX87; by sequence model)
- Mycolicibacterium vanbaalenii (strain DSM 7251 / JCM 13017 / BCRC 16820 / KCTC 9966 / NRRL B-24157 / PYR-1) (Mycobacterium vanbaalenii): hisF (A1T8W7; by sequence model)
- Myxococcus xanthus (strain DK1622): hisF (Q1D4M4; by sequence model)
- Natranaerobius thermophilus (strain ATCC BAA-1301 / DSM 18059 / JW/NM-WN-LF): hisF (B2A6X0; by sequence model)
- Natronomonas pharaonis (strain ATCC 35678 / DSM 2160 / CIP 103997 / JCM 8858 / NBRC 14720 / NCIMB 2260 / Gabara) (Halobacterium pharaonis): hisF (Q3INY2; by sequence model); hisH (Q3IUP8; by sequence model)
- Nautilia profundicola (strain ATCC BAA-1463 / DSM 18972 / AmH): hisF (B9L718; by sequence model)
- Neisseria gonorrhoeae (strain ATCC 700825 / FA 1090): hisH (Q5FA21; by sequence model); hisF (Q5FA23; by sequence model)
- Neisseria gonorrhoeae (strain NCCP11945): hisF (B4RJN3; by sequence model)
- Neisseria meningitidis serogroup A / serotype 4A (strain DSM 15465 / Z2491): hisH (Q9JVH3); hisF (Q9JVH5)
- Neisseria meningitidis serogroup B (strain ATCC BAA-335 / MC58): hisH (Q9K0H2); hisF (Q9K0H4)
- Neisseria meningitidis serogroup C (strain 053442): hisF (A9M2Q5; by sequence model)
- Neisseria meningitidis serogroup C / serotype 2a (strain ATCC 700532 / DSM 15464 / FAM18): hisF (A1KSN6; by sequence model)
- Nitratidesulfovibrio vulgaris (strain ATCC 29579 / DSM 644 / CCUG 34227 / NCIMB 8303 / VKM B-1760 / Hildenborough) (Desulfovibrio vulgaris): hisH (P61779; by sequence model); hisF (P62450; by sequence model)
- Nitratidesulfovibrio vulgaris (strain DP4) (Desulfovibrio vulgaris): hisF (A1VGY9; by sequence model); hisH (A1VGZ0; by sequence model)
- Nitratidesulfovibrio vulgaris (strain DSM 19637 / Miyazaki F) (Desulfovibrio vulgaris): hisF (B8DQX6; by sequence model); hisH (B8DQX7; by sequence model)
- Nitratiruptor sp. (strain SB155-2): hisF (A6Q117; by sequence model)
- Nitrobacter hamburgensis (strain DSM 10229 / NCIMB 13809 / X14): hisF (Q1QRX0; by sequence model)
- Nitrobacter winogradskyi (strain ATCC 25391 / DSM 10237 / CIP 104748 / NCIMB 11846 / Nb-255): hisH2 (Q3SPZ6; by sequence model); hisH1 (Q3SWE9; by sequence model); hisF (Q3SWF1; by sequence model)
- Nitrosococcus oceani (strain ATCC 19707 / BCRC 17464 / JCM 30415 / NCIMB 11848 / C-107): hisF (Q3J6Q1; by sequence model); hisH (Q3J6Q3; by sequence model)
- Nitrosomonas europaea (strain ATCC 19718 / CIP 103999 / KCTC 2705 / NBRC 14298): hisH (Q820D2; by sequence model); hisF (Q820Q0; by sequence model)
- Nitrosomonas eutropha (strain DSM 101675 / C91 / Nm57): hisF (Q0AEU1; by sequence model)
- Nitrosopumilus maritimus (strain SCM1): hisF (A9A5X0; by sequence model)
- Nitrosospira multiformis (strain ATCC 25196 / NCIMB 11849 / C 71): hisH (Q2YAU8; by sequence model); hisF (Q2YAV0; by sequence model)
- Nocardia farcinica (strain IFM 10152): hisF (Q5YYP3; by sequence model); hisH (Q5YYP7; by sequence model)
- Nocardioides sp. (strain ATCC BAA-499 / JS614): hisF (A1SL56; by sequence model)
- Nostoc punctiforme (strain ATCC 29133 / PCC 73102): hisH (B2J1A3; by sequence model)
- Nostoc sp. (strain PCC 7120 / SAG 25.82 / UTEX 2576): hisF (Q8YT31); hisH (Q8YX49; by sequence model)
- Oceanobacillus iheyensis (strain DSM 14371 / CIP 107618 / JCM 11309 / KCTC 3954 / HTE831): hisH (Q8ESS0; by sequence model); hisF (Q8ESS2; by sequence model)
- Oleidesulfovibrio alaskensis (strain ATCC BAA-1058 / DSM 17464 / G20) (Desulfovibrio alaskensis): hisH (Q316L3; by sequence model); hisF (Q316L4; by sequence model)
- Opitutus terrae (strain DSM 11246 / JCM 15787 / PB90-1): hisF (B1ZX57; by sequence model)
- Paenarthrobacter aurescens (strain TC1): hisF (A1R5S1; by sequence model)
- Parabacteroides distasonis (strain ATCC 8503 / DSM 20701 / CIP 104284 / JCM 5825 / NCTC 11152): hisF (A6LDI7; by sequence model)
- Paraburkholderia phymatum (strain DSM 17167 / CIP 108236 / LMG 21445 / STM815) (Burkholderia phymatum): hisF (B2JHX9; by sequence model)
- Paraburkholderia phytofirmans (strain DSM 17436 / LMG 22146 / PsJN) (Burkholderia phytofirmans): hisF (B2SZ59; by sequence model)
- Paraburkholderia xenovorans (strain LB400): hisF (Q13TR0; by sequence model)
- Paracidovorax citrulli (strain AAC00-1) (Acidovorax citrulli): hisF (A1TL06; by sequence model)
- Paracoccus denitrificans (strain Pd 1222): hisF (A1B388; by sequence model)
- Paramagnetospirillum magneticum (strain ATCC 700264 / AMB-1) (Magnetospirillum magneticum): hisF (Q2VYJ0; by sequence model)
- Parasynechococcus marenigrum (strain WH8102): hisF1 (Q7U5M8); hisH2 (Q7U899); hisF2 (Q7U923); hisH1 (Q7U924)
- Parvibaculum lavamentivorans (strain DS-1 / DSM 13023 / NCIMB 13966): hisF (A7HSH0; by sequence model)
- Pasteurella multocida (strain Pm70): hisH (P57921); hisF (Q9CLM0)
- Pectobacterium atrosepticum (strain SCRI 1043 / ATCC BAA-672) (Erwinia carotovora subsp. atroseptica): hisF (Q6D406; by sequence model); hisH (Q6D408; by sequence model)
- Pectobacterium carotovorum subsp. carotovorum (strain PC1): hisF (C6DF71; by sequence model)
- Pelagibacter ubique (strain HTCC1062): hisH (Q4FNT5; by sequence model); hisF (Q4FNT7; by sequence model)
- Pelodictyon phaeoclathratiforme (strain DSM 5477 / BU-1): hisF (B4SFM7; by sequence model)
- Pelotomaculum thermopropionicum (strain DSM 13744 / JCM 10971 / SI): hisF (A5CZ73; by sequence model)
- Persephonella marina (strain DSM 14350 / EX-H1): hisF (C0QPQ6; by sequence model)
- Petrotoga mobilis (strain DSM 10674 / SJ95): hisF (A9BJZ9; by sequence model)
- Phocaeicola vulgatus (strain ATCC 8482 / DSM 1447 / JCM 5826 / CCUG 4940 / NBRC 14291 / NCTC 11154) (Bacteroides vulgatus): hisF (A6L6Z2; by sequence model)
- Photobacterium profundum (strain SS9): hisH (P62448; by sequence model); hisF (P62452; by sequence model)
- Photorhabdus laumondii subsp. laumondii (strain DSM 15139 / CIP 105565 / TT01) (Photorhabdus luminescens subsp. laumondii): hisH (Q7N6I3; by sequence model); hisF (Q7N6I5; by sequence model)
- Picrophilus torridus (strain ATCC 700027 / DSM 9790 / JCM 10055 / NBRC 100828 / KAW 2/3): hisH (Q6KZD3; by sequence model)
- Polaromonas naphthalenivorans (strain CJ2): hisF (A1VK42; by sequence model)
- Polaromonas sp. (strain JS666 / ATCC BAA-500): hisF (Q12FC7; by sequence model)
- Polynucleobacter asymbioticus (strain DSM 18221 / CIP 109841 / QLW-P1DMWA-1) (Polynucleobacter necessarius subsp. asymbioticus): hisF (A4SV20; by sequence model)
- Polynucleobacter necessarius subsp. necessarius (strain STIR1): hisF (B1XSV3; by sequence model)
- Prochlorococcus marinus (strain AS9601): hisF (A2BPR2; by sequence model)
- Prochlorococcus marinus (strain MIT 9211): hisH (A9BB49; by sequence model); hisF (A9BE47; by sequence model)
- Prochlorococcus marinus (strain MIT 9215): hisF (A8G3E4; by sequence model)
- Prochlorococcus marinus (strain MIT 9301): hisF (A3PBF2; by sequence model)
- Prochlorococcus marinus (strain MIT 9312): hisH (Q31AG5; by sequence model); hisF (Q31CA5; by sequence model)
- Prochlorococcus marinus (strain MIT 9313): hisH2 (Q7V6M5); hisF1 (Q7V8Q8); hisF2 (Q7V958); hisH1 (Q7V959)
- Prochlorococcus marinus (strain MIT 9515): hisF (A2BV90; by sequence model)
- Prochlorococcus marinus (strain NATL1A): hisF (A2C0N7; by sequence model)
- Prochlorococcus marinus (strain NATL2A): hisF (Q46GY9; by sequence model); hisH (Q46JZ5; by sequence model)
- Prochlorococcus marinus (strain SARG / CCMP1375 / SS120): hisH (Q7VBF5; by sequence model); hisF (Q7VDF1; by sequence model)
- Prochlorococcus marinus subsp. pastoris (strain CCMP1986 / NIES-2087 / MED4): hisH (Q7V127; by sequence model); hisF (Q7V2P2; by sequence model)
- Prosthecochloris aestuarii (strain DSM 271 / SK 413): hisF (B4S9G0; by sequence model)
- Proteus mirabilis (strain HI4320): hisF (B4ESZ8; by sequence model)
- Pseudarthrobacter chlorophenolicus (strain ATCC 700700 / DSM 12829 / CIP 107037 / JCM 12360 / KCTC 9906 / NCIMB 13794 / A6) (Arthrobacter chlorophenolicus): hisF (B8H6U2; by sequence model)
- Pseudoalteromonas atlantica (strain T6c / ATCC BAA-1087): hisF (Q15RU3; by sequence model)
- Pseudoalteromonas translucida (strain TAC 125): hisF (Q3ICD4; by sequence model)
- Pseudomonas aeruginosa (strain ATCC 15692 / DSM 22644 / CIP 104116 / JCM 14847 / LMG 12228 / 1C / PRS 101 / PAO1): hisH2 (P72138); hisF2 (P72139); hisH1 (Q9HU42); hisF1 (Q9HU44)
- Pseudomonas aeruginosa (strain LESB58): hisF (B7V3N3; by sequence model)
- Pseudomonas aeruginosa (strain UCBPP-PA14): hisF (Q02EM6; by sequence model)
- Pseudomonas entomophila (strain DSM 28517 / CCUG 61470 / CECT 7985 / L48): hisF (Q1I3G8; by sequence model)
- Pseudomonas fluorescens (strain ATCC BAA-477 / NRRL B-23932 / Pf-5): hisF (Q4KJS4; by sequence model); hisH (Q4KJS7; by sequence model)
- Pseudomonas fluorescens (strain Pf0-1): hisF (Q3KJI5; by sequence model); hisH (Q3KJI8; by sequence model)
- Pseudomonas fluorescens (strain SBW25): hisF (C3K6V3; by sequence model)
- Pseudomonas paraeruginosa (strain DSM 24068 / PA7) (Pseudomonas aeruginosa (strain PA7)): hisF (A6VDQ9; by sequence model)
- Pseudomonas putida (strain ATCC 47054 / DSM 6125 / CFBP 8728 / NCIMB 11950 / KT2440): hisF (Q88R41; by sequence model); hisH (Q88R44; by sequence model)
- Pseudomonas putida (strain ATCC 700007 / DSM 6899 / JCM 31910 / BCRC 17059 / LMG 24140 / F1): hisF (A5VX76; by sequence model)
- Pseudomonas putida (strain GB-1): hisF (B0KI45; by sequence model)
- Pseudomonas putida (strain W619): hisF (B1JED1; by sequence model)
- Pseudomonas savastanoi pv. phaseolicola (strain 1448A / Race 6) (Pseudomonas syringae pv. phaseolicola (strain 1448A / Race 6)): hisH (Q48C78; by sequence model); hisF (Q48C81; by sequence model)
- Pseudomonas syringae pv. syringae (strain B728a): hisH (Q4ZLP9; by sequence model); hisF (Q4ZLQ2; by sequence model)
- Pseudomonas syringae pv. tomato (strain ATCC BAA-871 / DC3000): hisH (Q87UG1; by sequence model); hisF (Q87UG4; by sequence model)
- Psychrobacter arcticus (strain DSM 17307 / VKM B-2377 / 273-4): hisH (Q4FPU1; by sequence model); hisF (Q4FPZ3; by sequence model)
- Psychrobacter cryohalolentis (strain ATCC BAA-1226 / DSM 17306 / VKM B-2378 / K5): hisF (Q1Q835; by sequence model)
- Psychrobacter sp. (strain PRwf-1): hisF (A5WHT5; by sequence model)
- Psychromonas ingrahamii (strain DSM 17664 / CCUG 51855 / 37): hisF (A1SVC5; by sequence model)
- Pyrobaculum aerophilum (strain ATCC 51768 / DSM 7523 / JCM 9630 / CIP 104966 / NBRC 100827 / IM2): hisF (Q8ZY16); hisH (Q8ZY40; by sequence model)
- Pyrococcus furiosus (strain ATCC 43587 / DSM 3638 / JCM 8422 / Vc1): hisH (P58789; by sequence model); hisF (P58800)
- Ralstonia nicotianae (strain ATCC BAA-1114 / GMI1000) (Ralstonia solanacearum): hisH (Q8XV83; by sequence model); hisF (Q8XV85)
- Ralstonia pickettii (strain 12J): hisF (B2UEE5; by sequence model)
- Renibacterium salmoninarum (strain ATCC 33209 / DSM 20767 / JCM 11484 / NBRC 15589 / NCIMB 2235): hisH (A9WQ58; by sequence model); hisF (A9WR62; by sequence model)
- Rhizobium meliloti (strain 1021) (Ensifer meliloti) (Sinorhizobium meliloti): hisH (Q92TB1; by sequence model); hisF (Q92TB3)
- Rhizorhabdus wittichii (strain DSM 6014 / CCUG 31198 / JCM 15750 / NBRC 105917 / EY 4224 / RW1) (Sphingomonas wittichii): hisF (A5V9W0; by sequence model)
- Rhodobacter capsulatus (strain ATCC BAA-309 / NBRC 16581 / SB1003): hisF (O30724)
- Rhodococcus erythropolis (strain PR4 / NBRC 100887): hisF (C1A0L6; by sequence model)
- Rhodococcus jostii (strain RHA1): hisF (Q0SHY7; by sequence model)
- Rhodococcus opacus (strain B4): hisF (C1ATY7; by sequence model)
- Rhodopirellula baltica (strain DSM 10527 / NCIMB 13988 / SH1): hisF (Q7UKJ9; by sequence model); hisH (Q7ULP3; by sequence model)
- Rhodopseudomonas palustris (strain ATCC BAA-98 / CGA009): hisH (P60601; by sequence model); hisF (P60667; by sequence model)
- Rhodopseudomonas palustris (strain BisA53): hisF (Q07UQ9; by sequence model)
- Rhodopseudomonas palustris (strain BisB18): hisF (Q21CK1; by sequence model)
- Rhodopseudomonas palustris (strain BisB5): hisF (Q13E40; by sequence model)
- Rhodopseudomonas palustris (strain HaA2): hisF (Q2J340; by sequence model)
- Rhodopseudomonas palustris (strain TIE-1): hisF (B3Q951; by sequence model)
- Rhodospirillum centenum (strain ATCC 51521 / SW): hisF (B6IWI7; by sequence model)
- Rhodospirillum rubrum (strain ATCC 11170 / ATH 1.1.1 / DSM 467 / LMG 4362 / NCIMB 8255 / S1): hisH (Q2RNA5; by sequence model); hisF (Q2RNA7; by sequence model)
- Roseiflexus sp. (strain RS-1): hisF (A5UY52; by sequence model)
- Roseobacter denitrificans (strain ATCC 33942 / OCh 114) (Erythrobacter sp. (strain OCh 114)) (Roseobacter denitrificans): hisF (Q162Q1; by sequence model)
- Ruegeria pomeroyi (strain ATCC 700808 / DSM 15171 / DSS-3) (Silicibacter pomeroyi): hisH (Q5LU93; by sequence model); hisF (Q5LU99; by sequence model)
- Ruegeria sp. (strain TM1040) (Silicibacter sp.): hisF (Q1GEZ3; by sequence model)
- Ruminiclostridium cellulolyticum (strain ATCC 35319 / DSM 5812 / JCM 6584 / H10) (Clostridium cellulolyticum): hisF (B8I5V6; by sequence model)
- Ruthia magnifica subsp. Calyptogena magnifica: hisF (A1AV74; by sequence model)
- Saccharolobus solfataricus (strain ATCC 35092 / DSM 1617 / JCM 11322 / P2) (Sulfolobus solfataricus): hisF (O33774); hisH (O33777)
- Saccharomyces cerevisiae (strain ATCC 204508 / S288c) (Baker's yeast): HIS7 (P33734)
- Saccharophagus degradans (strain 2-40 / ATCC 43961 / DSM 17024): hisF (Q21NH5; by sequence model)
- Salinibacter ruber (strain DSM 13855 / M31): hisF (Q2S295; by sequence model); hisH (Q2S299; by sequence model)
- Salinispora arenicola (strain CNS-205): hisF (A8LX55; by sequence model)
- Salinispora tropica (strain ATCC BAA-916 / DSM 44818 / JCM 13857 / NBRC 105044 / CNB-440): hisF (A4X9P7; by sequence model)
- Salmonella agona (strain SL483): hisF (B5EX44; by sequence model)
- Salmonella arizonae (strain ATCC BAA-731 / CDC346-86 / RSK2980): hisF (A9ML11; by sequence model)
- Salmonella choleraesuis (strain SC-B67): hisF (Q57MR8; by sequence model); hisH (Q57MS0; by sequence model)
- Salmonella dublin (strain CT_02021853): hisF (B5FM46; by sequence model)
- Salmonella enteritidis PT4 (strain P125109): hisF (B5QZL7; by sequence model)
- Salmonella gallinarum (strain 287/91 / NCTC 13346): hisF (B5RBR7; by sequence model)
- Salmonella heidelberg (strain SL476): hisF (B4T9N9; by sequence model)
- Salmonella newport (strain SL254): hisF (B4SX46; by sequence model)
- Salmonella paratyphi A (strain AKU_12601): hisF (B5BFB5; by sequence model)
- Salmonella paratyphi A (strain ATCC 9150 / SARB42): hisF (Q5PDN6; by sequence model); hisH (Q5PDP6; by sequence model)
- Salmonella paratyphi B (strain ATCC BAA-1250 / SPB7): hisF (A9N7S0; by sequence model)
- Salmonella paratyphi C (strain RKS4594): hisF (C0Q1J7; by sequence model)
- Salmonella schwarzengrund (strain CVM19633): hisF (B4TMS0; by sequence model)
- Salmonella typhi: hisF (P0A1R3); hisH (P0A1R5)
- Salmonella typhimurium (strain LT2 / SGSC1412 / ATCC 700720): hisF (P0A1R2); hisH (P0A1R4)
- Schizosaccharomyces pombe (strain 972 / ATCC 24843) (Fission yeast): his4 (O94303)
- Serratia proteamaculans (strain 568): hisF (A8GC74; by sequence model)
- Shewanella amazonensis (strain ATCC BAA-1098 / SB2B): hisF (A1S6Z6; by sequence model)
- Shewanella baltica (strain OS155 / ATCC BAA-1091): hisF (A3D5B1; by sequence model)
- Shewanella baltica (strain OS185): hisF (A6WP22; by sequence model)
- Shewanella baltica (strain OS195): hisF (A9L4C0; by sequence model)
- Shewanella baltica (strain OS223): hisF (B8E999; by sequence model)
- Shewanella denitrificans (strain OS217 / ATCC BAA-1090 / DSM 15013): hisF (Q12NT0; by sequence model)
- Shewanella frigidimarina (strain NCIMB 400): hisF (Q083K1; by sequence model)
- Shewanella halifaxensis (strain HAW-EB4): hisF (B0TQY8; by sequence model)
- Shewanella loihica (strain ATCC BAA-1088 / PV-4): hisH (A3QF19; by sequence model); hisF (A3QF21; by sequence model)
- Shewanella oneidensis (strain ATCC 700550 / JCM 31522 / CIP 106686 / LMG 19005 / NCIMB 14063 / MR-1): hisF (Q8CX42; by sequence model); hisH (Q8EFB4; by sequence model)
- Shewanella pealeana (strain ATCC 700345 / ANG-SQ1): hisF (A8H5E5; by sequence model)
- Shewanella piezotolerans (strain WP3 / JCM 13877): hisF (B8CR54; by sequence model)
- Shewanella putrefaciens (strain CN-32 / ATCC BAA-453): hisF (A4Y7H2; by sequence model)
- Shewanella sediminis (strain HAW-EB3): hisH (A8FWC9; by sequence model); hisF (A8FWD1; by sequence model)
- Shewanella sp. (strain ANA-3): hisF (A0KWB0; by sequence model)
- Shewanella sp. (strain MR-4): hisF (Q0HJ99; by sequence model)
- Shewanella sp. (strain MR-7): hisF (Q0HUN4; by sequence model)
- Shewanella sp. (strain W3-18-1): hisF (A1RJ16; by sequence model)
- Shewanella woodyi (strain ATCC 51908 / MS32): hisF (B1KRF9; by sequence model)
- Shigella boydii serotype 18 (strain CDC 3083-94 / BS512): hisF (B2TYF5; by sequence model)
- Shigella boydii serotype 4 (strain Sb227): hisF (Q323I7; by sequence model); hisH (Q323I9; by sequence model)
- Shigella dysenteriae serotype 1 (strain Sd197): hisH (Q32EF2; by sequence model); hisF (Q32EF4; by sequence model)
- Shigella flexneri: hisH (Q83KJ5; by sequence model); hisF (Q83R03; by sequence model)
- Shigella flexneri serotype 5b (strain 8401): hisF (Q0T3A2; by sequence model)
- Shigella sonnei (strain Ss046): hisF (Q3Z0G0; by sequence model); hisH (Q3Z0G2; by sequence model)
- Shouchella clausii (strain KSM-K16) (Alkalihalobacillus clausii): hisH (Q5WDI0; by sequence model); hisF (Q5WDI2; by sequence model)
- Sinorhizobium fredii (strain NBRC 101917 / NGR234): hisF (C3MBC1; by sequence model)
- Sinorhizobium medicae (strain WSM419) (Ensifer medicae): hisF (A6UEK3; by sequence model)
- Sodalis glossinidius (strain morsitans): hisF (Q2NTX6; by sequence model)
- Solibacter usitatus (strain Ellin6076): hisF (Q01ZU6; by sequence model)
- Solidesulfovibrio magneticus (strain ATCC 700980 / DSM 13731 / RS-1) (Desulfovibrio magneticus): hisF (C4XS73; by sequence model)
- Sorangium cellulosum (strain So ce56) (Polyangium cellulosum (strain So ce56)): hisF (A9GBI6; by sequence model)
- Sphingopyxis alaskensis (strain DSM 13593 / LMG 18877 / RB2256) (Sphingomonas alaskensis): hisF (Q1GNC3; by sequence model)
- Staphylococcus aureus (strain COL): hisH (Q5HCM2; by sequence model); hisF (Q5HCM4; by sequence model)
- Staphylococcus aureus (strain JH1): hisF (A6U558; by sequence model)
- Staphylococcus aureus (strain JH9): hisF (A5IWA0; by sequence model)
- Staphylococcus aureus (strain MRSA252): hisH (Q6GDC9; by sequence model); hisF (Q6GDD1; by sequence model)
- Staphylococcus aureus (strain MSSA476): hisH (Q6G600; by sequence model); hisF (Q6G602; by sequence model)
- Staphylococcus aureus (strain MW2): hisH (P64365; by sequence model); hisF (Q8NUI3; by sequence model)
- Staphylococcus aureus (strain Mu3 / ATCC 700698): hisF (A7X763; by sequence model)
- Staphylococcus aureus (strain Mu50 / ATCC 700699): hisF (P64361); hisH (P64363; by sequence model)
- Staphylococcus aureus (strain N315): hisF (P64362); hisH (P64364; by sequence model)
- Staphylococcus aureus (strain Newman): hisF (A6QKG1; by sequence model)
- Staphylococcus aureus (strain USA300 / TCH1516): hisF (A8Z5H3; by sequence model)
- Staphylococcus aureus (strain USA300): hisF (Q2FDI8; by sequence model)
- Staphylococcus aureus (strain bovine RF122 / ET3-1): hisH (Q2YZ69; by sequence model); hisF (Q2YZ71; by sequence model)
- Staphylococcus carnosus (strain TM300): hisF (B9DIP1; by sequence model)
- Staphylococcus epidermidis (strain ATCC 12228 / FDA PCI 1200): hisF (Q8CQ92; by sequence model); hisH (Q8CTV0; by sequence model)
- Staphylococcus epidermidis (strain ATCC 35984 / DSM 28319 / BCRC 17069 / CCUG 31568 / BM 3577 / RP62A): hisH (Q5HKP0; by sequence model); hisF (Q5HKP2; by sequence model)
- Staphylococcus saprophyticus subsp. saprophyticus (strain ATCC 15305 / DSM 20229 / NCIMB 8711 / NCTC 7292 / S-41): hisH (Q4A047; by sequence model); hisF (Q4A049; by sequence model)
- Stenotrophomonas maltophilia (strain K279a): hisF (B2FPM4; by sequence model)
- Stenotrophomonas maltophilia (strain R551-3): hisF (B4STP2; by sequence model)
- Streptococcus gordonii (strain Challis / ATCC 35105 / BCRC 15272 / CH1 / DL1 / V288): hisF (A8AY24; by sequence model); hisH (A8AY26; by sequence model)
- Streptococcus mutans serotype c (strain ATCC 700610 / UA159): hisH (Q8DTR1; by sequence model); hisF (Q8DTR3; by sequence model)
- Streptococcus sanguinis (strain SK36): hisF (A3CNT0; by sequence model); hisH (A3CNT2; by sequence model)
- Streptomyces avermitilis (strain ATCC 31267 / DSM 46492 / JCM 5070 / NBRC 14893 / NCIMB 12804 / NRRL 8165 / MA-4680): hisF (Q82A99; by sequence model); hisH (Q82AA2; by sequence model)
- Streptomyces coelicolor (strain ATCC BAA-471 / A3(2) / M145): hisH (P16249); hisF (Q9S2T7)
- Streptomyces griseus subsp. griseus (strain JCM 4626 / CBS 651.72 / NBRC 13350 / KCC S-0626 / ISP 5235): hisF (B1W0M6; by sequence model)
- Stutzerimonas stutzeri (strain A1501) (Pseudomonas stutzeri): hisF (A4VRV9; by sequence model)
- Sulfolobus acidocaldarius (strain ATCC 33909 / DSM 639 / JCM 8929 / NBRC 15157 / NCIMB 11770): hisH (Q4J8I5; by sequence model); hisF (Q4J8I9; by sequence model)
- Sulfurihydrogenibium sp. (strain YO3AOP1): hisF (B2V9M8; by sequence model)
- Sulfurimonas denitrificans (strain ATCC 33889 / DSM 1251) (Thiomicrospira denitrificans (strain ATCC 33889 / DSM 1251)): hisF (Q30NR6; by sequence model); hisH (Q30PY0; by sequence model)
- Sulfurisphaera tokodaii (strain DSM 16993 / JCM 10545 / NBRC 100140 / 7) (Sulfolobus tokodaii): hisH (Q970Y7; by sequence model); hisF (Q970Z0)
- Sulfurovum sp. (strain NBC37-1): hisF (A6QCU4; by sequence model)
- Symbiobacterium thermophilum (strain DSM 24528 / JCM 14929 / IAM 14863 / T): hisH (Q67KH8; by sequence model); hisF (Q67KI0; by sequence model)
- Synechococcus elongatus (strain ATCC 33912 / PCC 7942 / FACHB-805) (Anacystis nidulans R2): hisH (Q31N58; by sequence model)
- Synechococcus sp. (strain ATCC 27144 / PCC 6301 / SAUG 1402/1) (Anacystis nidulans): hisH (Q5MZ63; by sequence model); hisF (Q5N0H4; by sequence model)
- Synechococcus sp. (strain CC9311): hisF (Q0ICA6; by sequence model)
- Synechococcus sp. (strain CC9605): hisH (Q3AI95; by sequence model); hisF (Q3ALF6; by sequence model)
- Synechococcus sp. (strain CC9902): hisF (Q3AWY4; by sequence model); hisH (Q3AYZ0; by sequence model)
- Synechococcus sp. (strain JA-2-3B'a(2-13)) (Cyanobacteria bacterium Yellowstone B-Prime): hisH (Q2JN09; by sequence model)
- Synechococcus sp. (strain JA-3-3Ab) (Cyanobacteria bacterium Yellowstone A-Prime): hisH (Q2JVR1; by sequence model)
- Synechocystis sp. (strain ATCC 27184 / PCC 6803 / Kazusa): hisF (P74106); hisH (Q55805)
- Syntrophobacter fumaroxidans (strain DSM 10017 / MPOB): hisF (A0LFI1; by sequence model)
- Syntrophomonas wolfei subsp. wolfei (strain DSM 2245B / Goettingen): hisF (Q0AW41; by sequence model)
- Syntrophotalea carbinolica (strain DSM 2380 / NBRC 103641 / GraBd1) (Pelobacter carbinolicus): hisH (Q3A135; by sequence model); hisF (Q3A137; by sequence model)
- Teredinibacter turnerae (strain ATCC 39867 / T7901): hisF (C5BMF5; by sequence model)
- Thermoanaerobacter pseudethanolicus (strain ATCC 33223 / 39E) (Clostridium thermohydrosulfuricum): hisF (Q9RPQ4)
- Thermoanaerobacter sp. (strain X514): hisF (B0K629; by sequence model)
- Thermobifida fusca (strain YX): hisF (Q47QS3; by sequence model); hisH (Q47QS5; by sequence model)
- Thermococcus gammatolerans (strain DSM 15229 / JCM 11827 / EJ3): hisF (C5A7A2; by sequence model)
- Thermococcus kodakarensis (strain ATCC BAA-918 / JCM 12380 / KOD1) (Pyrococcus kodakaraensis (strain KOD1)): hisF (Q5JFU8; by sequence model); hisH (Q5JFV0; by sequence model)
- Thermococcus onnurineus (strain NA1): hisF (B6YWA9; by sequence model)
- Thermodesulfovibrio yellowstonii (strain ATCC 51303 / DSM 11347 / YP87): hisF (B5YIB7; by sequence model)
- Thermomicrobium roseum (strain ATCC 27502 / DSM 5159 / P-2): hisF (B9KXJ6; by sequence model)
- Thermosynechococcus vestitus (strain NIES-2133 / IAM M-273 / BP-1): hisH (Q8DIP5; by sequence model); hisF (Q8DJN7; by sequence model)
- Thermotoga maritima (strain ATCC 43589 / DSM 3109 / JCM 10099 / NBRC 100826 / MSB8): hisF (Q9X0C6); hisH (Q9X0C8)
- Thermotoga petrophila (strain ATCC BAA-488 / DSM 13995 / JCM 10881 / RKU-1): hisF (A5INE6; by sequence model)
- Thermotoga sp. (strain RQ2): hisF (B1L873; by sequence model)
- Thermus thermophilus (strain ATCC 27634 / DSM 579 / HB8): hisF (Q7SIB9; by sequence model); hisH (Q7SIC0)
- Thermus thermophilus (strain ATCC BAA-163 / DSM 7039 / HB27): hisH (P61781; by sequence model); hisF (P62453; by sequence model)
- Thioalkalivibrio sulfidiphilus (strain HL-EbGR7): hisF (B8GU32; by sequence model)
- Thiobacillus denitrificans (strain ATCC 25259 / T1): hisH (Q3SEU6; by sequence model); hisF (Q3SEU8; by sequence model)
- Tolumonas auensis (strain DSM 9187 / NBRC 110442 / TA 4): hisF (C4LFI4; by sequence model)
- Trichlorobacter lovleyi (strain ATCC BAA-1151 / DSM 17278 / SZ) (Geobacter lovleyi): hisF (B3E617; by sequence model)
- Trichodesmium erythraeum (strain IMS101): hisH (Q113E7; by sequence model)
- Trichormus variabilis (strain ATCC 29413 / PCC 7937) (Anabaena variabilis): hisH (Q3M5W4; by sequence model); hisF (Q3MEF5; by sequence model)
- Variovorax paradoxus (strain S110): hisF (C5CQK0; by sequence model)
- Verminephrobacter eiseniae (strain EF01-2): hisF (A1WR24; by sequence model)
- Vesicomyosocius okutanii subsp. Calyptogena okutanii (strain HA): hisF (A5CXY8; by sequence model)
- Vibrio atlanticus (strain LGP32) (Vibrio splendidus (strain Mel32)): hisF (B7VGZ7; by sequence model)
- Vibrio campbellii (strain ATCC BAA-1116): hisF (A7MX10; by sequence model)
- Vibrio cholerae serotype O1 (strain ATCC 39315 / El Tor Inaba N16961): hisF (Q9KSW8); hisH (Q9KSX0)
- Vibrio cholerae serotype O1 (strain ATCC 39541 / Classical Ogawa 395 / O395): hisF (A5F289; by sequence model)
- Vibrio cholerae serotype O1 (strain M66-2): hisF (C3LLI5; by sequence model)
- Vibrio parahaemolyticus serotype O3:K6 (strain RIMD 2210633): hisF (Q87QK6; by sequence model); hisH (Q87QK8; by sequence model)
- Vibrio vulnificus (strain CMCP6): hisH (Q8D8Q3; by sequence model); hisF (Q8D8Q5; by sequence model)
- Vibrio vulnificus (strain YJ016): hisF1 (Q7MLS1); hisH1 (Q7MLS3); hisF3 (Q7MPK7); hisH3 (Q7MPK8); hisF2 (Q7MPP3); hisH2 (Q7MPP4)
- Wolinella succinogenes (strain ATCC 29543 / DSM 1740 / CCUG 13145 / JCM 31913 / LMG 7466 / NCTC 11488 / FDC 602W) (Vibrio succinogenes): hisH (Q7M9X0; by sequence model); hisF (Q7MAS1; by sequence model)
- Xanthobacter versatilis: hisF (A7IHN9; by sequence model)
- Xanthomonas campestris pv. campestris (strain 8004): hisH (Q4UU43; by sequence model); hisF (Q4UU45; by sequence model)
- Xanthomonas campestris pv. campestris (strain ATCC 33913 / DSM 3586 / NCPPB 528 / LMG 568 / P 25): hisF (Q8P9N9; by sequence model); hisH (Q8P9P1; by sequence model)
- Xanthomonas campestris pv. campestris (strain B100): hisF (B0RSL9; by sequence model)
- Xanthomonas citri pv. citri (strain 306): hisF (Q8PLG6; by sequence model); hisH (Q8PLG8; by sequence model)
- Xanthomonas euvesicatoria pv. vesicatoria (strain 85-10) (Xanthomonas campestris pv. vesicatoria): hisF (Q3BUF2; by sequence model); hisH (Q3BUF4; by sequence model)
- Xanthomonas oryzae pv. oryzae (strain KACC10331 / KXO85): hisF (Q5H0K6; by sequence model); hisH (Q5H0K8; by sequence model)
- Xanthomonas oryzae pv. oryzae (strain MAFF 311018): hisF (Q2P3J8; by sequence model); hisH (Q2P3K0; by sequence model)
- Xylella fastidiosa (strain 9a5c): hisH (Q9PBC8); hisF (Q9PBD0)
- Xylella fastidiosa (strain M12): hisF (B0U3A8; by sequence model)
- Xylella fastidiosa (strain M23): hisF (B2I5X6; by sequence model)
- Xylella fastidiosa (strain Temecula1 / ATCC 700964): hisH (Q87C32; by sequence model); hisF (Q87C34; by sequence model)
- Yersinia enterocolitica serotype O:8 / biotype 1B (strain NCTC 13174 / 8081): hisF (A1JTW3; by sequence model)
- Yersinia pestis: hisH (Q8ZFX8; by sequence model); hisF (Q8ZFY0)
- Yersinia pestis (strain Pestoides F): hisF (A4TKK8; by sequence model)
- Yersinia pestis bv. Antiqua (strain Antiqua): hisF (Q1C9R6; by sequence model)
- Yersinia pestis bv. Antiqua (strain Nepal516): hisF (Q1CGW5; by sequence model)
- Yersinia pseudotuberculosis serotype I (strain IP32953): hisH (Q66C52; by sequence model); hisF (Q66C54; by sequence model)
- Yersinia pseudotuberculosis serotype IB (strain PB1/+): hisF (B2JZM4; by sequence model)
- Yersinia pseudotuberculosis serotype O:1b (strain IP 31758): hisF (A7FJH5; by sequence model)
- Yersinia pseudotuberculosis serotype O:3 (strain YPIII): hisF (B1JPW5; by sequence model)
- Zymomonas mobilis subsp. mobilis (strain ATCC 31821 / ZM4 / CP4): hisH (Q5NMD4; by sequence model); hisF (Q5NMD6; by sequence model)

Literature: PMID:16142895, PMID:11264293, PMID:12795595, PMID:11839304

Enzyme classification: EC 4.3.2.10, imidazole glycerol-phosphate synthase
Gene Ontology function: GO:0000107 imidazoleglycerol-phosphate synthase activity
Cross-references: EcoCyc GLUTAMIDOTRANS-RXN; MetaCyc GLUTAMIDOTRANS-RXN; KEGG R04558
Comment: Multistep reaction: RHEA:15889 + RHEA:45184
Rhea entry RHEA:24793. (part 2 of 2)
